Type: protein
Organism: Homo sapiens

Curated causal relations that act on it:
1. IL12A (Interleukin-12 subunit alpha) up-regulates [this protein] by binding.
  Evidence (PMID 11086056; Homo sapiens): Il-12r beta 2 plays an essential role in mediating the biological functions of il-12 in mice.

Regulated entity: IL12RB2
Identifier: Q99665
Protein name: Interleukin-12 receptor subunit beta-2